Pathway figure: Conservation of epithelial-to-mesenchymal transition process in neural crest cells and metastatic cancer
Paper: Conservation of epithelial-to-mesenchymal transition process in neural crest cells and metastatic cancer. April Zhang, et al. Cells Tissues Organs. ;210(3):151-172. PMC8387394, F3
Automatic matches of the figure's words to Homo sapiens gene names (unchecked): SMO, PTCH1, BIRC5, CDH1, CXCR4, CDH2, GLI2, GLI3, FOXD3, ATP6V0A1, DRAXIN, SOX9, SOX2, SOX10, CAPG, ADAM10, ADAM9, MMP9, MMP2, SKI, ZEB1, LRP5, MMP13, ITCH, DKK1, ERBB2, CIT, FZD2, APC, LATS1, LATS2, CTNNB1, SRC, ERCC1, CXCL12, STAT3, NOTCH3, WWC1, DDX5, FOXO3, RHOA, ELK1, FFAR4

Caption: The Hippo and GPCR/Wnt signaling pathways involved in NCC development and MC progression. The Hippo signaling pathway is involved in the process of EMT in both (A) NCC and (B) MC development. Both systems share similar signaling ligands and the downstream transcription factor, YAP. The GPCR/Wnt signaling pathway is also involved in EMT in (C) NCC and (D) MC development. Both systems share similar signaling ligands and downstream transcription factors, including HIF-1α, GLI, and YAP.
